12-O-Tetradecanoylphorbol 13-acetate
KEGG compound C05151
Also called: TPA; Phorbol 12-myristate 13-acetate; 12-Tetradecanoylphorbol 13-acetate; PMA

[Properties]
  Formula: C36H56O8
  Exact mass: 616.3975
  Mol weight: 616.82

[Pathways]
  Neutrophil extracellular trap formation (map04613)

[Classification]
  Lipids > PR  Prenol lipids > PR01 Isoprenoids > PR0104 C20 isoprenoids (diterpenes) > PR010433 Tigliane and ingenane diterpenoids
  Phytochemical compounds > Terpenoids > Diterpenoids (C20) > Tiglianes

[Cross-references]
  CAS: 16561-29-8
  PubChem: 7569
  ChEBI: 37537
  LIPIDMAPS: LMPR0104330002
  KNApSAcK: C00003491
  NIKKAJI: J4.078I
